Organism: Homo sapiens

Regulation collected from pathway and interaction resources:
HES1 (Transcription factor HES-1) induces transcription of [this gene product] [Pavlidis2021; PMID 25534236]
SOX9 (Transcription factor SOX-9) induces transcription of [this gene product] [ExTRI, GEREDB, NTNU.Curated; PMID 19211811]

Intercellular roles and location: ecm, ligand, secreted

Target: CBLN4
Identifier: Q9NTU7
Protein name: Cerebellin-4